Pathway figure: Unfolded protein response and its regulation on cell activities
Paper: The critical roles of endoplasmic reticulum chaperones and unfolded protein response in tumorigenesis and anti-cancer therapies. Biquan Luo, et al. Oncogene. ;32(7):10.1038/onc.2012.130. PMC3819728, Figure 1
Candidate Homo sapiens genes, from OCR of the figure and alias matching: ATF6, EIF2A, NRF1, ATF4

Caption: Unfolded protein response and its regulation on cell activities. Left panel: Under non-stress condition, ER lumenal GRP78, in addition to folding proteins, binds to IRE1α, ATF6, PERK and caspase-12 and -7, quenching their activation. Right panel: When cells are under ER stress, GRP78 is titrated away through binding to the malfolded proteins, resulting in activation of the IRE1α, ATF6 and PERK signaling pathway. IRE1α activates its RNase activity to cleave the mRNA of XBP1, resulting in a spliced form of XBP1 (XBP1-s). ATF6 translocates from the ER to the Golgi apparatus, where it is cleaved into the active nuclear form ATF6(N). PERK dimerizes and autophosphorylates, and thereby phosphorylates its two major substrates eukaryotic translation initiation factor 2α (eIF2α) and nuclear factor-like 2 (Nrf2). eIF2α phosphorylation attenuates global protein synthesis, and inhibits cyclin D1 translation through which contributes to cell cycle arrest. The phosphorylation of eIF2α also activates the transcription of ATF4. XBP1(s), ATF6(N) and ATF4 act in concert to induce transcription of target genes mediating protein folding and degradation. Autophagy is also triggered. Another function of phosphorylated eIF2α is to activate CHOP which promotes apoptosis. The phosphorylation of Nrf2 activates the expression of enzymes required for ROS quenching, and thereby inhibits ROS accumulation. Procaspase-12 and -7, upon released from GRP78, are cleaved into their activated forms triggering apoptosis.
